Regulon: LexA regulon
Species: Vibrio parahaemolyticus RIMD 2210633
Database: RegPrecise 3
Biological process: SOS response
Effector: DNA damage
Regulator family: LexA
Regulator locus tag: VP2945
Regulog: LexA - Vibrionales
Regulator type: Transcription factor
Regulation mode: repressor
Size: 22 genes in 18 operons
Method: comparative genomics reconstruction; positions are relative to the first gene's start codon

Regulated operons:
- lexA. Sites: TACTGGATATACTCACAGTT at -45 (score 5.4); AACTGTATAAAAAGACAGGT at -25 (score 5.6). Genes: lexA (VP2945): SOS-response repressor and protease LexA (EC 3.4.21.88).
- dinB. Site: TACTGTATTTTTAACCAGTG at -31 (score 5.6). Genes: dinB (VP2342): DNA polymerase IV (EC 2.7.7.7).
- recA-recX. Site: CACTGTATGAATCAACAGTA at -110 (score 5.4). Genes: recA (VP2550): Recombinase A; recX (VP2549): Regulatory protein RecX.
- recN. Sites: TACTGTATAAAGAAACAGTA at -68 (score 6); TACTGTTCTCATATACAGTA at -46 (score 5.4). Genes: recN (VP0648): DNA repair protein RecN.
- topB. Site: TACTGTTCATTTATACAGTT at -85 (score 5.7). Genes: topB (VP2149): DNA topoisomerase III (EC 5.99.1.2).
- VC1191. Site: TACTGTATACACATACAGCA at -39 (score 5.6). Genes: VC1191 (VP1264): Superfamily II DNA and RNA helicase.
- uvrB. Site: AGGTGTATATATATACAGCG at -74 (score 5). Genes: uvrB (VP2100): Excinuclease ABC subunit B.
- intIA. Site: ACCTGTATAAATAAACAGAC at -30 (score 5.1). Genes: intIA (VP1865): Integron integrase IntI4.
- imuA-imuB-dnaE2. Site: TACTGTATTTATATACAGGT at -29 (score 5.9). Genes: imuA (VP2034): Predicted RecA/RadA recombinase; imuB (VP2035): DNA polymerase-like protein PA0670; dnaE2 (VP2036): DNA polymerase III alpha subunit (EC 2.7.7.7).
- VC1368. Site: TACTGTTTTTATATACAGTA at -39 (score 6). Genes: VC1368 (VP1428): Conserved hypothetical protein.
- recG. Site: TCCTGTACAAAAACACAGCT at -65 (score 5). Genes: recG (VP0157): ATP-dependent DNA helicase RecG (EC 3.6.1.-).
- mutH. Site: CCCTGTTTATTCATCCAGCC at -162 (score 4.6). Genes: mutH (VP0518): DNA mismatch repair endonuclease MutH.
- rmuC. Site: AACTGGACATTTATCCAGTG at -67 (score 5.5). Genes: rmuC (VP0094): DNA recombination protein RmuC.
- ruvA-ruvB. Site: GACTGGATGTCTATCCAGTT at -63 (score 5.1). Genes: ruvA (VP1051): Holliday junction DNA helicase RuvA; ruvB (VP1052): Holliday junction DNA helicase RuvB.
- uvrA. Site: TACTGTTTTTTTGTCCAGTA at -85 (score 5.3). Genes: uvrA (VP2712): Excinuclease ABC subunit A.
- uvrD. Site: TTATGTATAAATAACCAGTA at -27 (score 5.4). Genes: uvrD (VP3013): ATP-dependent DNA helicase II.
- yebG. Site: AACTGTATAAAAAGCCAGTA at -47 (score 5.8). Genes: yebG (VP2379): SOS regulon DNA damage-inducible protein.
- VP2946. Sites: ACCTGTCTTTTTATACAGTT at -41 (score 5.2); AACTGTGAGTATATCCAGTA at -21 (score 5.2). Genes: VP2946: Hypothetical protein.
